Caption: A plausible reaction pathway.
Paper: Copper-Catalyzed Synthesis of Unsymmetrical Diorganyl Chalcogenides (Te/Se/S) from Boronic Acids under Solvent-Free Conditions ‡. Sumbal Saba, et al. Molecules. 2017 Aug;22(8):1367. PMC6152410, Scheme 6
Pathway figure: A plausible reaction pathway
